MNXR103711: Aspartoacylase

Reaction: L-asparagine (MNXM1107821) + H(+) (MNXM1) + acetate (MNXM26) = N-alpha-acetyl-L-asparagine (MNXM727529) + H2O (WATER)
Mass and charge balanced.
Compounds:
- L-asparagine (MNXM1107821; chebi:58048), C4H8N2O3, charge 0, SMILES NC(=O)C[C@H]([NH3+])C(=O)[O-]
- H(+) (MNXM1; mnx:PROTON), H, charge 1, SMILES [H+]
- acetate (MNXM26; chebi:30089), C2H3O2, charge -1, SMILES CC(=O)[O-]
- N-alpha-acetyl-L-asparagine (MNXM727529; chebi:139582), C6H10N2O4, charge 0, SMILES CC(=O)N[C@@H](CC(N)=O)C(=O)O
- H2O (WATER; mnx:WATER), H2O, charge 0, SMILES [H]O[H]

The same reaction in each source database:
- BiGG RE2644C (Aspartoacylase): Acetate + L-Asparagine = H2O H2O + N-acetyl-L-asparagine
- VMH RE2644C: Water + N-acetyl-L-asparagine => Acetate + L-asparagine
